Pathway figure: Ingenuity network analysis of differentially regulated labeled-pairs
Paper: Quantitative Proteomics in Laser Capture Microdissected Sleep Nuclei From Rat Brain. Ronald A. Miller, et al. J Neurogenet. 2014 Jun;28(1-2):136-145. PMC4075250, F5
Text mining of the figure suggests these Homo sapiens genes: LPO, MBP, GRIN2B, SLC2A4, GDA, SYT1, CNP, PPIA, YWHAH, LDHA, SNCA, MAPK1, ARF1, MYC
Text mining of the figure suggests these Mus musculus genes: Lpo, Mbp, Grin2b, Slc2a4, Gda, Syt1, Tuba1a, Cnp, Ppia, Ywhah, Tuba1b, Ldha, Snca, Mapk1, Arf1, Arf2, Myc

Caption: Ingenuity network analysis of differentially regulated labeled-pairs. proteins listed in were evaluated using Ingenuity Pathway Analysis (version 7.6) to determine interacting nodes. The top network identified was “Neurological Disease, Cell Death, Nervous System Development and Function” and is shown along with the L/H normalized ratios for each protein. Proteins with significant L/H ratios for Ox-B treatment are indicated in red and those with significant L/H ratios for antagonist treatment are shown in green, with ratios values shown below.
